# ent-sandaracopimaradiene,NADPH:oxygen oxidoreductase (ent-sandaracopimaradien-3beta-ol forming)
KEGG reaction R11656

Equation
(+)-Sandaracopimaradiene + [Reduced NADPH---hemoprotein reductase] + Oxygen <=> ent-Sandaracopimaradien-3beta-ol + [Oxidized NADPH---hemoprotein reductase] + H2O

Compounds
* H2O (C00001, H2O)
* Oxygen (C00007, O2)
* [Reduced NADPH---hemoprotein reductase] (C03024)
* [Oxidized NADPH---hemoprotein reductase] (C03161)
* (+)-Sandaracopimaradiene (C11877, C20H32)
* ent-Sandaracopimaradien-3beta-ol (C21560, C20H32O)

Substrate-product pairs
* (+)-Sandaracopimaradiene / ent-Sandaracopimaradien-3beta-ol (RC01218)

Pathways
* Diterpenoid biosynthesis (map00904)
* Biosynthesis of secondary metabolites (map01110)

Enzymes
* ent-sandaracopimaradiene 3-hydroxylase (EC 1.14.14.70)
* Transferred to 1.14.14.70 (EC 1.14.13.191)

Orthologs
* ent-sandaracopimaradiene 3-hydroxylase / syn-pimaradiene 3-monooxygenase (CYP701A8, K21719)

Cross-references
* RHEA: 41467
